MNXR155070: Glucuronidated bile acid excretion (CDCA-3G)

Reaction: chenodeoxycholate 3-O-(beta-D-glucuronate) [side 1] + H(+) [side 2] + ADP [side 2] + phosphate [side 2] = chenodeoxycholate 3-O-(beta-D-glucuronate) [side 2] + ATP [side 2] + H2O [side 2]
Mass and charge balanced. Transport between compartments.
Compounds:
- chenodeoxycholate 3-O-(beta-D-glucuronate) (MNXM1363620; chebi:136894), C30H46O10, charge -2, SMILES C[C@H](CCC(=O)[O-])[C@H]1CC[C@H]2[C@@H]3[C@H](O)C[C@@H]4C[C@H](O[C@@H]5O[C@H](C(=O)[O-])[C@@H](O)[C@H](O)[C@H]5O)CC[C@]4(C)[C@H]3CC[C@]12C
- H(+) (MNXM1; mnx:PROTON), H, charge 1, SMILES [H+]
- ADP (MNXM40333; chebi:456216), C10H12N5O10P2, charge -3, SMILES NC1=NC=NC2=C1N=CN2[C@@H]1O[C@H](COP(=O)([O-])OP(=O)([O-])[O-])[C@@H](O)[C@H]1O
- phosphate (MNXM9; chebi:43474), HO4P, charge -2, SMILES [H]OP(=O)([O-])[O-]
- ATP (MNXM3; chebi:30616), C10H12N5O13P3, charge -4, SMILES NC1=NC=NC2=C1N=CN2[C@@H]1O[C@H](COP(=O)([O-])OP(=O)([O-])OP(=O)([O-])[O-])[C@@H](O)[C@H]1O
- H2O (WATER; mnx:WATER), H2O, charge 0, SMILES [H]O[H]

The same reaction in each source database:
- BiGG CDCA3Gte (Glucuronidated bile acid excretion (CDCA-3G)): ADP C10H12N5O10P2 [cytosol] + H+ [cytosol] + Phosphate [cytosol] + Chenodeoxycholic acid-3glucuronide, CDCA-3G [extracellular] = ATP C10H12N5O13P3 [cytosol] + H2O H2O [cytosol] + Chenodeoxycholic acid-3glucuronide, CDCA-3G [cytosol]
